Compound: 3-Hydroxy-19-norpregna-1,3,5(10)-trien-20-one
KEGG compound C15277

Properties:
  Formula: C20H26O2
  Exact mass: 298.1933
  Mol weight: 298.42

Cross-references:
  PubChem: 17396274
  ChEBI: 79779
  J-GLOBAL: J605.088C
